Type: protein
Organism: Homo sapiens

Targets:
[this protein] up-regulates IL21R by binding. PMID 16424177
[this protein] up-regulates IL2RG by binding. PMID 11418623
[this protein] increases the expression of BCL6 by transcriptional regulation (indirect). PMID 22486304
[this protein] increases the expression of PAX5 by transcriptional regulation (indirect). PMID 22486304

Regulator: IL21
Identifier: Q9HBE4
Protein name: Interleukin-21